ciliary dyskinesia mutants - PMID:28289722 - KRC
GO-CAM causal activity model. Organism: Mus musculus.
Gene products: Ccdc39, Daw1, Dnah5

Activities in causal order:
1. activity of Ccdc39 [PMID 28289722]
   is causally upstream of or within determination of left/right symmetry [PMID 28289722]
2. activity of Ccdc39 [PMID 28289722]
   is causally upstream of or within heart development [PMID 28289722]
3. activity of Ccdc39 [PMID 28289722]
   is causally upstream of or within cerebrospinal fluid circulation [PMID 28289722]
4. activity of Ccdc39 [PMID 28289722]
   is causally upstream of or within step 5 (epithelial cilium movement involved in extracellular fluid movement) [PMID 28289722]
5. epithelial cilium movement involved in extracellular fluid movement
   occurs in: tracheal epithelial cell [PMID 28289722]
6. activity of Dnah5 [PMID 28289722]
   is causally upstream of or within determination of left/right symmetry [PMID 28289722]
7. activity of Dnah5 [PMID 28289722]
   is causally upstream of or within step 8 (epithelial cilium movement involved in extracellular fluid movement) [PMID 28289722]
8. epithelial cilium movement involved in extracellular fluid movement
   occurs in: tracheal epithelial cell [PMID 28289722]
9. activity of Daw1 [PMID 28289722]
   is causally upstream of or within determination of left/right symmetry [PMID 28289722]
10. activity of Daw1 [PMID 28289722]
   is causally upstream of or within step 11 (outer dynein arm assembly) [PMID 28289722]
11. outer dynein arm assembly
   occurs in: tracheal epithelial cell [PMID 28289722]
12. activity of Daw1 [PMID 28289722]
   is causally upstream of or within step 13 (epithelial cilium movement involved in extracellular fluid movement) [PMID 28289722]
13. epithelial cilium movement involved in extracellular fluid movement
   occurs in: tracheal epithelial cell [PMID 28289722]
14. activity of Daw1 [PMID 28289722]
   is causally upstream of or within heart development [PMID 28289722]
15. activity of Daw1 [PMID 28289722]
   is causally upstream of or within cerebrospinal fluid circulation [PMID 28289722]